BW A868C
Rattus norvegicus, Comparative Toxicogenomics Database, MeSH C058848

Interactions in context:
- BW A868C binds to and results in decreased activity of PTGDR protein (PMID 15528449)

Effects on cell and tissue processes:
- BW A868C promotes the reaction [Prostaglandin D2 results in increased cell death], in Neurons (PMID 23973622)
